# sixA

Organism: Escherichia coli K-12 MG1655
Source: RegulonDB 14.5
Location: 2456327-2456812, reverse strand
Promoter sequences: the transcription start is the capital letter

Genes in order:
1. sixA (b2340): phosphohistidine phosphatase SixA

Transcription units:
- sixA, from promoter sixAp (sigma70), start -187 from sixA, sequence cgtggggaaagtttttggaaaacaactgcaactgacctgcaataagaaggtcaaagctatAtgaatccgcgctgaatggcg. Weak evidence.
- sixA, from promoter sixAp2 (sigma24), start -187 from sixA, sequence cgtggggaaagtttttggaaaacaactgcaactgacctgcaataagaaggtcaaagctatAtgaatccgcgctgaatggcg. Weak evidence.
